Cloperastine (INN)
KEGG drug D03557

Properties:
- Formula: C20H24ClNO
- Exact mass: 329.1546
- Mol weight: 329.8637

Efficacy:
- Antitussive

Classification:
- Anatomical Therapeutic Chemical (ATC) classification > R RESPIRATORY SYSTEM > R05 COUGH AND COLD PREPARATIONS > R05D COUGH SUPPRESSANTS, EXCL. COMBINATIONS WITH EXPECTORANTS > R05DB Other cough suppressants > R05DB21 Cloperastine
- Risk category of Japanese OTC drugs > Second-class OTC drugs > Inorganic and organic chemicals > Cloperastine

Comment:
- Diphenhydramine derivative
- ATC code: R05DB21
- Chemical structure group: DG01091
- Product (DG01091): D01569<JP> D01609<JP>

Cross-references:
- CAS: 3703-76-2
- PubChem: 17397677
- ChEMBL: CHEMBL415087
- LigandBox: D03557
- NIKKAJI: J3.407J
